Relations of Homo sapiens GREB1L in Comparative Toxicogenomics Database, through Pathway Commons
This database curates links between chemicals and genes. Its gene-to-gene pairs are inferred by rule, often only because both genes are linked to the same chemical, so the cited papers may not show a direct effect.

GREB1L has its expression controlled by NOG [PMID 27188386].
GREB1L has its state changed by CXCL8 [PMID 25435355, 28238931]; HSPA1A [PMID 25435355, 31730894].
GREB1L is affected by (-)-epigallocatechin 3-gallate [PMID 22079256]; 17beta-estradiol [PMID 31614463, 32622090]; S-(1,2-dichlorovinyl)-L-cysteine [PMID 35811015]; all-trans-retinoic acid [PMID 21934132]; alpha phellandrene [PMID 25075043]; aristolochic acid A [PMID 33212167]; arsenite(3-) [PMID 23974009]; benzo[a]pyrene [PMID 25435355, 27901495]; bisphenol A [PMID 25181051, 27685785, 31715268, 32156529, 35817127]; bisphenol F [PMID 33476716]; chromium(6+) [PMID 30690063]; cisplatin [PMID 27392435]; cyclosporin A [PMID 20106945]; dorsomorphin [PMID 27188386]; doxorubicin [PMID 29803840]; methotrexate [PMID 24449571]; potassium chromate [PMID 22079256, 22714537]; propanal [PMID 26079696]; urethane [PMID 28818685]; valproic acid [PMID 23179753, 24383497, 26272509, 27188386, 28001369].